Compound: Adenosylcobalamin 5'-phosphate
KEGG compound C21153

## Properties
Formula: C72H101CoN18O20P2
Exact mass: 1658.6247
Mol weight: 1659.5617

## Reactions
Adenosylcobalamin 5'-phosphate + H2O <=> Cobamide coenzyme + Orthophosphate (R11173, EC 3.1.3.73)
Adenosine-GDP-cobinamide + N1-(5-Phospho-alpha-D-ribosyl)-5,6-dimethylbenzimidazole <=> GMP + Adenosylcobalamin 5'-phosphate (R11174, EC 2.7.8.26)

## Cross-references
PubChem: 313369413
